Pathway figure: Raf promotes dimerization of the Ras G-domain with increased allosteric connections
Paper: Raf promotes dimerization of the Ras G-domain with increased allosteric connections. Morgan R. Packer, et al. Proc Natl Acad Sci U S A. 2021 Mar 9;118(10):e2015648118. PMC7958358, F6

Caption: Multiprotein assembly proposed for signaling through the Ras/Raf/MEK/ERK pathway. Complexes involving Ras (green), Raf-RBD (blue), and Galectin dimers (beige) at the membrane would promote protein network that result in synchronized activation for signal amplification and kinetic proofreading. The Raf-CRD and the serine/threonine rich region that follows, situated before the kinase domain (residues 132 to 340 in CRaf), are indicated by a blue line connecting the RBD to the kinase domain. The composite figure was made with structures for HRas/CRaf-RBD (PDB ID 4G0N), the Galectin-1 dimer (PDB ID 3W58), and the Raf-kinase domain dimer (PDB ID 3OMV).
